Determination of heart left/right asymmetry enabled by ttc12 Drer
Organism: Danio rerio
Type: Gene Ontology causal activity model
Gene products: ttc12

Activities:
1. activity of ttc12 [mutant phenotype: PMID 36273201]
   is causally upstream of or within determination of heart left/right asymmetry [mutant phenotype: PMID 36273201]